SMAD1 (SMAD family member 1)
Signalling relations curated in SPIKE. Organism: Homo sapiens.

Member of: R-SMAD (family)
Upstream: CREB1 activates (+) SMAD1 by transcription regulation. CREB1 TF target genes [Sherman 2010, PMID 20864035]
Upstream: mir-26a inhibits (-) SMAD1 [Luzi 2008, PMID 18197755]
Interacts with: BMPR1A (IP) [PMID 16189514]; SMARCE1 (Y2H) [PMID 15231748]; SOX5 (Y2H) [PMID 15231748]; SNRNP70 (Y2H) [PMID 15231748]; TTF1 (Y2H) [PMID 15231748]; TUBA4A (IP) [PMID 17183365]; MED24 [PMID 12167862]; TOB1 (IP) [PMID 16189514]; CILK1 (IP) [PMID 15231748, 16189514]; PSMB4 (IP) [PMID 15231748, 16189514]; AP2A2 (IP) [PMID 15231748, 16189514]; ZNF423 (IP) [PMID 16713569]; EIF4ENIF1 (IP) [PMID 16713569]; ZBTB44 (IP) [PMID 16189514]; MEN1 (IP) [PMID 15150273]; MAST4 (Y2H) [PMID 15231748]; NEUROG1 (IP) [PMID 16189514]; PIGQ (IP) [PMID 15231748, 16189514]; ACVR1 (IP) [PMID 16189514]; MED15 [PMID 12167862]; ANKRD27 (Y2H) [PMID 15231748]; KMT2D (Y2H) [PMID 15231748]; AR [PMID 17183365]; ZDHHC3 (IP) [PMID 15231748, 16713569]; YAP1 (IP) [PMID 19914168]
Interacts with: GMEB1 (IP) [PMID 15231748, 16189514]; SF3B1 (Y2H) [PMID 15231748]; INPP4A (IP) [PMID 15231748, 16189514]; COPS5 (IP) [PMID 16713569]; NEDD4 (Y2H) [PMID 15231748]; HBP1 (IP) [PMID 15231748, 16713569]; DVL1 [PMID 12650946, 16621789]; PSMD1 (Y2H) [PMID 15231748]; MRTFB (Y2H) [PMID 15231748]; MED6 [PMID 12167862]; ZNF76 (Y2H) [PMID 15231748]; CHMP3 (IP) [PMID 15231748, 16189514]; XPC (Y2H) [PMID 15231748]; NEDD9 (Y2H) [PMID 15231748]; TTF2 (Y2H) [PMID 15231748]; SMURF2 (Y2H) [PMID 15231748]; ZNF251 (Y2H) [PMID 15231748]; LEMD3 (Y2H) [PMID 15231748]; STARD13 (Y2H) [PMID 15231748]; AKR1B1 (IP) [PMID 15231748, 16189514]; SMURF1 (IP) [PMID 15231748, 19914168]; PSMD11 (Y2H) [PMID 15231748]; ZNF510 (Y2H) [PMID 15231748]; PIAS1 (Y2H) [PMID 15231748]; ZSCAN4 (Y2H) [PMID 15231748]
Interacts with: RFX1 (Y2H) [PMID 15231748]; NOTCH2 (Y2H) [PMID 15231748]; MBD1 (IP) [PMID 16713569]; SMAD4 (IP) [PMID 15231748, 16189514]; SMAD5 (IP) [PMID 15231748, 16189514]; SMAD1 (Y2H) [PMID 15231748]; SMAD1 (Y2H) [PMID 15231748]; KAT2B [PMID 14500836]; PUM1 (IP) [PMID 15231748, 16713569]; CAMSAP1 (Y2H) [PMID 15231748]; EWSR1 (IP) [PMID 16713569]; IRF2BP1 (Y2H) [PMID 15231748]; PIAS4 (IP) [PMID 15231748, 16189514]; MGA (Y2H) [PMID 15231748]; ZNF512B (Y2H) [PMID 15231748]; ZEB2 (Y2H) [PMID 15231748]